EC 4.2.2.23: rhamnogalacturonan endolyase (BRENDA) (part 2 of 2)
Reaction: Endotype eliminative cleavage of L-alpha-rhamnopyranosyl-(1->4)-alpha-D-galactopyranosyluronic acid bonds of rhamnogalacturonan I domains in ramified hairy regions of pectin leaving L-rhamnopyranose at the reducing end and 4-deoxy-4,5-unsaturated D-galactopyranosyluronic acid at the non-reducing end.

Protein in Dickeya chrysanthemi: rhiE (Q8RJP2) (RhiE is present in one-third of the strains tested) [Laatu 2003]
Substrates and products in Dickeya chrysanthemi: the purified enzyme is not able to provoke maceration of potato tubers or chicory leaves. No activity with polygalacturonate, pectin or arabinogalactan [Laatu 2003]; rhamnogalacturonan I -> rhamnogalacturonan I oligosaccharides with alpha-L-rhamnopyranose at the reducing end and 4-deoxy-4,5-unsaturated D-galactopyranosyluronic acid at the nonreducing end [Laatu 2003]
Metals and ions in Dickeya chrysanthemi: the enzyme does not require a divalent cation for its activity. RhiE activity is not increased by the addition of 0.2 mM Ca2+, Mn2+, Co2+, Cu2+, or Zn2+ [Laatu 2003]
Function in Dickeya chrysanthemi: malfunction (reduced virulence of the rhiE mutant indicates that degradation of the RG-I region of pectin is important for full virulence of Erwinia chrysanthemi) [Laatu 2003]; physiological function (reduced virulence of the rhiE mutant indicates that degradation of the RG-I region of pectin is important for full virulence of Erwinia chrysanthemi) [Laatu 2003]
Expression in Dickeya chrysanthemi: up-regulated (rhiE expression is strongly induced in the presence of rhamnose but is also regulated by PecT and Crp, two regulators of the transcription of pectinolytic enzyme genes) [Laatu 2003]
Localisation in Dickeya chrysanthemi: extracellular (RhiE is secreted through the type II Out secretion pathway. RhiE has no disulfide bond. The absence of RhiE secretion in a dsb mutant indicates that disulfide bond formation is required for the biogenesis of the secretion apparatus) [Laatu 2003]
Subunits in Dickeya chrysanthemi: x * 62000, SDS-PAGE [Laatu 2003]; x * 61940, calculated from sequence [Laatu 2003]
Molecular weight in Dickeya chrysanthemi: 61940 Da (x * 61940, calculated from sequence) [Laatu 2003]; 62000 Da (x * 62000, SDS-PAGE) [Laatu 2003]
pH optimum in Dickeya chrysanthemi: 6 [Laatu 2003]
Names used in Dickeya chrysanthemi: RhiE [Laatu 2003]

Protein in Aspergillus sojae: I2FIL2 [Yoshino-Yasuda 2012]
Source tissue in Aspergillus sojae: culture fluid [Yoshino-Yasuda 2012]
Subunits in Aspergillus sojae: x * 55000, SDS-PAGE [Yoshino-Yasuda 2012]
Molecular weight in Aspergillus sojae: 55000 Da (x * 55000, SDS-PAGE) [Yoshino-Yasuda 2012]
pH optimum in Aspergillus sojae: 4.5 [Yoshino-Yasuda 2012]
Temperature optimum in Aspergillus sojae: 50 °C [Yoshino-Yasuda 2012]
Cloning in Aspergillus sojae: expression in Aspergillus oryzae [Yoshino-Yasuda 2012]
Names used in Aspergillus sojae: RglA [Yoshino-Yasuda 2012]; rhamnogalacturonan lyase A [Yoshino-Yasuda 2012]

Protein in Solanum lycopersicum: RGL (A0A3Q7IRE2) [Ochoa-Jimenez 2018]
Function in Solanum lycopersicum: physiological function (expression of the Solyc11g011300 gene under a constitutive promoter in tomato cv. Ohio 8245. Transgenic lines exhibit lower rhamnogalacturonan lyase activity in leaves and roots and during fruit ripening, but higher activity is observed at 10, 20, and 30 days after anthesis than in the isogenic line and positive control. Transgenic lines show a lower number of seeds and fruits, higher root length, and less pollen germination percentage and viability. In red ripe tomatoes, transgenic fruits show greater firmness, longer shelf life, and reduced shriveling than wild-type. Additionally, a delay of one week in fruit ripening in transgenic fruits is also recorded) [Ochoa-Jimenez 2018]
Source tissue in Solanum lycopersicum: leaf (highest expression levels are observed in leaves and roots) [Ochoa-Jimenez 2018]; highest expression levels are observed at 10 and 20 days after anthesis [Ochoa-Jimenez 2018]; root (highest expression levels are observed in leaves and roots) [Ochoa-Jimenez 2018]
Names used in Solanum lycopersicum: 101259106 [Ochoa-Jimenez 2018]; Solyc11g011300 [Ochoa-Jimenez 2018]

Protein in Acetivibrio thermocellus DSM 1237: Cthe_0246 (A3DC06) [Dhillon 2016]
Substrates and products in Acetivibrio thermocellus DSM 1237: pectic galactan -> ? [Dhillon 2016]; pectin -> ? (25% methyl-esterified) [Dhillon 2016]; potato galactan -> ? [Dhillon 2016]; potato rhamnogalacturonan I -> rhamnogalacturonan I oligosaccharides with alpha-L-rhamnopyranose at the reducing end and 4-deoxy-4,5-unsaturated D-galactopyranosyluronic acid at the nonreducing end [Dhillon 2016]; soybean rhamnogalacturonan I -> rhamnogalacturonan I oligosaccharides with alpha-L-rhamnopyranose at the reducing end and 4-deoxy-4,5-unsaturated D-galactopyranosyluronic acid at the nonreducing end [Dhillon 2016]

Protein in Bacillus subtilis 168: yesW (O31526) [Ochiai 2006, Ochiai 2007a]
Natural substrates and products in Bacillus subtilis 168: rhamnogalacturonan I -> rhamnogalacturonan I oligosaccharides with alpha-L-rhamnopyranose at the reducing end and 4-deoxy-4,5-unsaturated D-galactopyranosyluronic acid at the nonreducing end (rhamnogalacturonan lyases degrades rhamnogalacturonan I, a major component of pectin, through a beta-elimination reaction) [Ochiai 2006]; rhamnogalacturonan I -> rhamnogalacturonan I oligosaccharides with alpha-L-rhamnopyranose at the reducing end and 4-deoxy-4,5-unsaturated D-galactopyranosyluronic acid at the nonreducing end (the enzyme is part of the degradation system of rhamnogalacturonan type I. YesW catalyzes the initial cleavage of the rhamnogalacturonan I main chain, and the resultant oligosaccharides are converted to disaccharides through the extracellular exotype YesX reaction. The disaccharide is finally degraded into its constituent monosaccharides through the reaction of intracellular unsaturated galacturonyl hydrolases YesR and YteR) [Ochiai 2007a]
Substrates and products in Bacillus subtilis 168: rhamnogalacturonan I -> rhamnogalacturonan I oligosaccharides with alpha-L-rhamnopyranose at the reducing end and 4-deoxy-4,5-unsaturated D-galactopyranosyluronic acid at the nonreducing end (rhamnogalacturonan I from potatoes. YesW acts on the substrate endolytically and releases both disaccharide and larger saccharides. The enzyme mainly acts on rhamnogalacturonan I backbone, slight activity on polygalacturonan) [Ochiai 2007a]

Protein in Gossypium hirsutum: studied in [Naran 2007]
Substrates and products in Gossypium hirsutum: rhamnogalacturonan I -> rhamnogalacturonan I oligosaccharides with alpha-L-rhamnopyranose at the reducing end and 4-deoxy-4,5-unsaturated D-galactopyranosyluronic acid at the nonreducing end ((GR)n oligomers, where n = 7, 8 or 9, prelabeled with fluorescent 8-aminopyrene-1,3,6-trisulfonic acid, trisodium salt tags are injected into the intercellular spaces in cotton cotyledons, degradation of the oligomers is observed by capillary zone electrophoresis. Rhamnogalacturonan lyase products are identified as such by co-migration with the digestion products of linear rhamnogalacturonan oligomers when the oligomers are treated with fungal RG lyase but not when treated with fungal rhamnogalacturonan hydrolase) [Naran 2007]
Expression in Gossypium hirsutum: down-regulated (rhamnogalacturonan lyase activity is the highest in rapidly expanding 3- to 4-day-old cotyledons and gradually decreases during the slow-down in expansion over the next 23 days) [Naran 2007]
Source tissue in Gossypium hirsutum: cotyledon (rhamnogalacturonan lyase activity is the highest in rapidly expanding 3- to 4-day-old cotyledons and gradually decreases during the slow-down in expansion over the next 23 days) [Naran 2007]

Protein in Dickeya chrysanthemi 3937: rhiE (Q8RJP2) (RhiE is present in one-third of the strains tested) [Laatu 2003]
Substrates and products in Dickeya chrysanthemi 3937: the purified enzyme is not able to provoke maceration of potato tubers or chicory leaves. No activity with polygalacturonate, pectin or arabinogalactan [Laatu 2003]; rhamnogalacturonan I -> rhamnogalacturonan I oligosaccharides with alpha-L-rhamnopyranose at the reducing end and 4-deoxy-4,5-unsaturated D-galactopyranosyluronic acid at the nonreducing end [Laatu 2003]

Protein in Aspergillus sojae KBN1340: I2FIL2 [Yoshino-Yasuda 2012]

References:
[Ochiai 2006] Ochiai, A.; Yamasaki, M.; Itoh, T.; Mikami, B.; Hashimoto, W.; Murata, K. Crystallization and preliminary X-ray analysis of the rhamnogalacturonan lyase YesW from Bacillus subtilis strain 168, a member of polysaccharide lyase family 11 (2006), Acta Crystallogr. Sect. F, 62, 438-440.
[Ochiai 2007a] Ochiai, A.; Itoh, T.; Kawamata, A.; Hashimoto, W.; Murata, K. Plant cell wall degradation by saprophytic Bacillus subtilis strains: gene clusters responsible for rhamnogalacturonan depolymerization (2007), Appl. Environ. Microbiol., 73, 3803-3813.
[Laatu 2003] Laatu, M.; Condemine, G. Rhamnogalacturonate lyase RhiE is secreted by the out system in Erwinia chrysanthemi (2003), J. Bacteriol., 185, 1642-1649.
[Naran 2007] Naran, R.; Pierce, M.L.; Mort, A.J. Detection and identification of rhamnogalacturonan lyase activity in intercellular spaces of expanding cotton cotyledons (2007), Plant J., 50, 95-107.
[Yoshino-Yasuda 2012] Yoshino-Yasuda, S.; Karita, S.; Kato, M.; Kitamoto, N. Sequence analysis and heterologous expression of rhamnogalacturonan lyase a gene (AsrglA) from Shoyu Koji mold, Aspergillus sojae KBN1340 (2012), Food Sci. Technol. Res., 18, 901-909.
[Ochoa-Jimenez 2018] Ochoa-Jimenez, V.A.; Berumen-Varela, G.; Burgara-Estrella, A.; Orozco-Avitia, J.A.; Ojeda-Contreras, A.J.; Trillo-Hernandez, E.A.; Rivera-Dominguez, M.; Troncoso-Rojas, R.; Baez-Sanudo, R.; Datsenka, T.; Handa, A.K.; Tiznado-Hernandez, M.E. Functional analysis of tomato rhamnogalacturonan lyase gene Solyc11g011300 during fruit development and ripening (2018), J. Plant Physiol., 231, 31-40 .
[Dhillon 2016] Dhillon, A.; Fernandes, V.O.; Dias, F.M.; Prates, J.A.; Ferreira, L.M.; Fontes, C.M.; Centeno, M.S.; Goyal, A. A New member of family 11 polysaccharide lyase, rhamnogalacturonan lyase (CtRGLf) from Clostridium thermocellum (2016), Mol. Biotechnol., 58, 232-240 .